Ligand: compound 15 [PMID: 41769711]
Type: synthetic organic

Targets:
- KRAS [KRAS] (inhibitor, inhibition; pIC50 9.3; human; PMID 41769711)
- KRAS [KRAS] (inhibitor, inhibition; pIC50 7.8; human; PMID 41769711)